Urdamycin G (cpd09167) in ModelSEED biochemistry

formula C37H46O14, charge 0, mass 714.0; SMILES C[C@@H]1O[C@@H](O[C@@H]2C[C@H](c3ccc4c(c3O)C(=O)C3=C(C4=O)[C@@]4(O[C@H]5CC[C@H](O)[C@H](C)O5)C(=O)C[C@](C)(O)C[C@@]4(O)C=C3)O[C@H](C)[C@H]2O)CC[C@@H]1O; InChIKey NXMILGRUJOPZOM-WCWCMWHBSA-N

Synonyms: Aggreticin; OM 4842

KEGG C12414

Formed in:
- 100-2 + dTDP-beta-L-rhodinose <=> H+ + dTDP + Urdamycin G (rxn04502)
Consumed in:
- Urdamycin G + dTDP-beta-D-olivose <=> H+ + dTDP + Urdamycin A (rxn04503)
- dTDP-D-olivose + Urdamycin G <=> H+ + dTDP + Urdamycin A (rxn14253, EC 2.4.1.-)